Glycocholic Acid (part 9 of 11)
Homo sapiens, Comparative Toxicogenomics Database, MeSH D006000

- [6-hydroxy-5-((p- sulfophenyl)azo)-2-naphthalenesulfonic acid disodium salt co-treated with Glycochenodeoxycholic Acid co-treated with Deoxycholic Acid co-treated with Chenodeoxycholic Acid co-treated with Glycodeoxycholic Acid co-treated with Glycocholic Acid] results in decreased expression of PLAC8 mRNA (PMID 34589561)
- [6-hydroxy-5-((p- sulfophenyl)azo)-2-naphthalenesulfonic acid disodium salt co-treated with Glycochenodeoxycholic Acid co-treated with Deoxycholic Acid co-treated with Chenodeoxycholic Acid co-treated with Glycodeoxycholic Acid co-treated with Glycocholic Acid] results in increased expression of PNLIPRP3 mRNA (PMID 34589561)
- [Tartrazine co-treated with Glycochenodeoxycholic Acid co-treated with Deoxycholic Acid co-treated with Chenodeoxycholic Acid co-treated with Glycodeoxycholic Acid co-treated with Glycocholic Acid] results in increased expression of PNLIPRP3 mRNA (PMID 34589561)
- [Glycochenodeoxycholic Acid co-treated with Deoxycholic Acid co-treated with Chenodeoxycholic Acid co-treated with Glycodeoxycholic Acid co-treated with Glycocholic Acid co-treated with 6-hydroxy-5-((p- sulfophenyl)azo)-2-naphthalenesulfonic acid disodium salt] results in increased expression of PPARA mRNA (PMID 33819548)
- [Glycochenodeoxycholic Acid co-treated with Deoxycholic Acid co-treated with Chenodeoxycholic Acid co-treated with Glycodeoxycholic Acid co-treated with Glycocholic Acid co-treated with Atazanavir Sulfate] results in decreased expression of PPARA mRNA (PMID 33819548)
- [Glycochenodeoxycholic Acid co-treated with Deoxycholic Acid co-treated with Chenodeoxycholic Acid co-treated with Glycodeoxycholic Acid co-treated with Glycocholic Acid co-treated with Cyclosporine] results in decreased expression of PPARA mRNA (PMID 33819548)
- [Glycochenodeoxycholic Acid co-treated with Deoxycholic Acid co-treated with Chenodeoxycholic Acid co-treated with Glycodeoxycholic Acid co-treated with Glycocholic Acid co-treated with nefazodone] results in decreased expression of PPARA mRNA (PMID 33819548)
- [Acetaminophen co-treated with Glycochenodeoxycholic Acid co-treated with Deoxycholic Acid co-treated with Chenodeoxycholic Acid co-treated with Glycodeoxycholic Acid co-treated with Glycocholic Acid] results in increased expression of PPM1L mRNA (PMID 34589561)
- [Glycochenodeoxycholic Acid co-treated with Deoxycholic Acid co-treated with Chenodeoxycholic Acid co-treated with Glycodeoxycholic Acid co-treated with Glycocholic Acid] results in decreased expression of PPP1R1A mRNA (PMID 34589561)
- [Triclosan co-treated with Glycochenodeoxycholic Acid co-treated with Deoxycholic Acid co-treated with Chenodeoxycholic Acid co-treated with Glycodeoxycholic Acid co-treated with Glycocholic Acid] results in decreased expression of PPP1R1A mRNA (PMID 34589561)
- [Glycochenodeoxycholic Acid co-treated with Deoxycholic Acid co-treated with Chenodeoxycholic Acid co-treated with Glycodeoxycholic Acid co-treated with Glycocholic Acid co-treated with Acetaminophen] results in increased expression of PPP1R3C mRNA (PMID 33819548)
- [Glycochenodeoxycholic Acid co-treated with Deoxycholic Acid co-treated with Chenodeoxycholic Acid co-treated with Glycodeoxycholic Acid co-treated with Glycocholic Acid co-treated with Atazanavir Sulfate] results in decreased expression of PPP1R3C mRNA (PMID 33819548)
- [Glycochenodeoxycholic Acid co-treated with Deoxycholic Acid co-treated with Chenodeoxycholic Acid co-treated with Glycodeoxycholic Acid co-treated with Glycocholic Acid co-treated with Cyclosporine] results in decreased expression of PPP1R3C mRNA (PMID 33819548)
- [Glycochenodeoxycholic Acid co-treated with Deoxycholic Acid co-treated with Chenodeoxycholic Acid co-treated with Glycodeoxycholic Acid co-treated with Glycocholic Acid co-treated with nefazodone] results in decreased expression of PPP1R3C mRNA (PMID 33819548)
- [Glycochenodeoxycholic Acid co-treated with Deoxycholic Acid co-treated with Chenodeoxycholic Acid co-treated with Glycodeoxycholic Acid co-treated with Glycocholic Acid co-treated with Tartrazine] results in decreased expression of PPP1R3C mRNA (PMID 33819548)
- [6-hydroxy-5-((p- sulfophenyl)azo)-2-naphthalenesulfonic acid disodium salt co-treated with Glycochenodeoxycholic Acid co-treated with Deoxycholic Acid co-treated with Chenodeoxycholic Acid co-treated with Glycodeoxycholic Acid co-treated with Glycocholic Acid] results in decreased expression of PRKAR2B mRNA (PMID 34589561)
- [Glycochenodeoxycholic Acid co-treated with Deoxycholic Acid co-treated with Chenodeoxycholic Acid co-treated with Glycodeoxycholic Acid co-treated with Glycocholic Acid co-treated with 6-hydroxy-5-((p- sulfophenyl)azo)-2-naphthalenesulfonic acid disodium salt] results in increased expression of PRKD3 mRNA (PMID 33819548)
- [Glycochenodeoxycholic Acid co-treated with Deoxycholic Acid co-treated with Chenodeoxycholic Acid co-treated with Glycodeoxycholic Acid co-treated with Glycocholic Acid co-treated with Acetaminophen] results in increased expression of PRKD3 mRNA (PMID 33819548)
- [Glycochenodeoxycholic Acid co-treated with Deoxycholic Acid co-treated with Chenodeoxycholic Acid co-treated with Glycodeoxycholic Acid co-treated with Glycocholic Acid co-treated with Tartrazine] results in increased expression of PRKD3 mRNA (PMID 33819548)
- [Glycochenodeoxycholic Acid co-treated with Deoxycholic Acid co-treated with Chenodeoxycholic Acid co-treated with Glycodeoxycholic Acid co-treated with Glycocholic Acid co-treated with Triclosan] results in increased expression of PRKD3 mRNA (PMID 33819548)
- [Glycochenodeoxycholic Acid co-treated with Deoxycholic Acid co-treated with Chenodeoxycholic Acid co-treated with Glycodeoxycholic Acid co-treated with Glycocholic Acid] results in increased expression of PTGFR mRNA (PMID 34589561)
- [Tartrazine co-treated with Glycochenodeoxycholic Acid co-treated with Deoxycholic Acid co-treated with Chenodeoxycholic Acid co-treated with Glycodeoxycholic Acid co-treated with Glycocholic Acid] results in increased expression of PTGS2 mRNA (PMID 34589561)
- [Acetaminophen co-treated with Glycochenodeoxycholic Acid co-treated with Deoxycholic Acid co-treated with Chenodeoxycholic Acid co-treated with Glycodeoxycholic Acid co-treated with Glycocholic Acid] results in increased expression of PTX3 mRNA (PMID 34589561)
- [Tartrazine co-treated with Glycochenodeoxycholic Acid co-treated with Deoxycholic Acid co-treated with Chenodeoxycholic Acid co-treated with Glycodeoxycholic Acid co-treated with Glycocholic Acid] results in increased expression of PTX3 mRNA (PMID 34589561)
- [6-hydroxy-5-((p- sulfophenyl)azo)-2-naphthalenesulfonic acid disodium salt co-treated with Glycochenodeoxycholic Acid co-treated with Deoxycholic Acid co-treated with Chenodeoxycholic Acid co-treated with Glycodeoxycholic Acid co-treated with Glycocholic Acid] results in increased expression of QPCT mRNA (PMID 34589561)
- [Acetaminophen co-treated with Glycochenodeoxycholic Acid co-treated with Deoxycholic Acid co-treated with Chenodeoxycholic Acid co-treated with Glycodeoxycholic Acid co-treated with Glycocholic Acid] results in increased expression of QPCT mRNA (PMID 34589561)
- [Atazanavir Sulfate co-treated with Glycochenodeoxycholic Acid co-treated with Deoxycholic Acid co-treated with Chenodeoxycholic Acid co-treated with Glycodeoxycholic Acid co-treated with Glycocholic Acid] results in increased expression of RALA mRNA (PMID 32152650)
- [Cyclosporine co-treated with Glycochenodeoxycholic Acid co-treated with Deoxycholic Acid co-treated with Chenodeoxycholic Acid co-treated with Glycodeoxycholic Acid co-treated with Glycocholic Acid] results in increased expression of RALA mRNA (PMID 32152650)
- [nefazodone co-treated with Glycochenodeoxycholic Acid co-treated with Deoxycholic Acid co-treated with Chenodeoxycholic Acid co-treated with Glycodeoxycholic Acid co-treated with Glycocholic Acid] results in increased expression of RALA mRNA (PMID 32152650)
- [Cyclosporine co-treated with Glycochenodeoxycholic Acid co-treated with Deoxycholic Acid co-treated with Chenodeoxycholic Acid co-treated with Glycodeoxycholic Acid co-treated with Glycocholic Acid] results in decreased expression of RAP1A mRNA (PMID 32152650)
- [nefazodone co-treated with Glycochenodeoxycholic Acid co-treated with Deoxycholic Acid co-treated with Chenodeoxycholic Acid co-treated with Glycodeoxycholic Acid co-treated with Glycocholic Acid] results in decreased expression of RAP1A mRNA (PMID 32152650)
- [Glycochenodeoxycholic Acid co-treated with Deoxycholic Acid co-treated with Chenodeoxycholic Acid co-treated with Glycodeoxycholic Acid co-treated with Glycocholic Acid co-treated with 6-hydroxy-5-((p- sulfophenyl)azo)-2-naphthalenesulfonic acid disodium salt] results in increased expression of RARA mRNA (PMID 33819548)
- [Glycochenodeoxycholic Acid co-treated with Deoxycholic Acid co-treated with Chenodeoxycholic Acid co-treated with Glycodeoxycholic Acid co-treated with Glycocholic Acid co-treated with Tartrazine] results in increased expression of RARA mRNA (PMID 33819548)
- [Glycochenodeoxycholic Acid co-treated with Deoxycholic Acid co-treated with Chenodeoxycholic Acid co-treated with Glycodeoxycholic Acid co-treated with Glycocholic Acid] results in increased expression of RARA mRNA (PMID 33819548)
- [Glycochenodeoxycholic Acid co-treated with Deoxycholic Acid co-treated with Chenodeoxycholic Acid co-treated with Glycodeoxycholic Acid co-treated with Glycocholic Acid co-treated with 6-hydroxy-5-((p- sulfophenyl)azo)-2-naphthalenesulfonic acid disodium salt] results in increased expression of RASD1 mRNA (PMID 33819548)
- [Glycochenodeoxycholic Acid co-treated with Deoxycholic Acid co-treated with Chenodeoxycholic Acid co-treated with Glycodeoxycholic Acid co-treated with Glycocholic Acid co-treated with Acetaminophen] results in increased expression of RASD1 mRNA (PMID 33819548)
- [Glycochenodeoxycholic Acid co-treated with Deoxycholic Acid co-treated with Chenodeoxycholic Acid co-treated with Glycodeoxycholic Acid co-treated with Glycocholic Acid co-treated with Tartrazine] results in increased expression of RASD1 mRNA (PMID 33819548)
- [6-hydroxy-5-((p- sulfophenyl)azo)-2-naphthalenesulfonic acid disodium salt co-treated with Glycochenodeoxycholic Acid co-treated with Deoxycholic Acid co-treated with Chenodeoxycholic Acid co-treated with Glycodeoxycholic Acid co-treated with Glycocholic Acid] results in increased expression of RASGRP1 mRNA (PMID 34589561)
- [Glycochenodeoxycholic Acid co-treated with Deoxycholic Acid co-treated with Chenodeoxycholic Acid co-treated with Glycodeoxycholic Acid co-treated with Glycocholic Acid co-treated with 6-hydroxy-5-((p- sulfophenyl)azo)-2-naphthalenesulfonic acid disodium salt] results in decreased expression of RDH16 mRNA (PMID 33819548)
- [Glycochenodeoxycholic Acid co-treated with Deoxycholic Acid co-treated with Chenodeoxycholic Acid co-treated with Glycodeoxycholic Acid co-treated with Glycocholic Acid co-treated with Acetaminophen] results in decreased expression of RDH16 mRNA (PMID 33819548)
- [Glycochenodeoxycholic Acid co-treated with Deoxycholic Acid co-treated with Chenodeoxycholic Acid co-treated with Glycodeoxycholic Acid co-treated with Glycocholic Acid co-treated with Cyclosporine] results in decreased expression of RDH16 mRNA (PMID 33819548)
- [Glycochenodeoxycholic Acid co-treated with Deoxycholic Acid co-treated with Chenodeoxycholic Acid co-treated with Glycodeoxycholic Acid co-treated with Glycocholic Acid co-treated with nefazodone] results in decreased expression of RDH16 mRNA (PMID 33819548)
- [Glycochenodeoxycholic Acid co-treated with Deoxycholic Acid co-treated with Chenodeoxycholic Acid co-treated with Glycodeoxycholic Acid co-treated with Glycocholic Acid co-treated with Tartrazine] results in decreased expression of RDH16 mRNA (PMID 33819548)
- [Glycochenodeoxycholic Acid co-treated with Deoxycholic Acid co-treated with Chenodeoxycholic Acid co-treated with Glycodeoxycholic Acid co-treated with Glycocholic Acid co-treated with Acetaminophen] results in decreased expression of REEP5 mRNA (PMID 33819548)
- [Glycochenodeoxycholic Acid co-treated with Deoxycholic Acid co-treated with Chenodeoxycholic Acid co-treated with Glycodeoxycholic Acid co-treated with Glycocholic Acid co-treated with Atazanavir Sulfate] results in decreased expression of REEP5 mRNA (PMID 33819548)
- [Glycochenodeoxycholic Acid co-treated with Deoxycholic Acid co-treated with Chenodeoxycholic Acid co-treated with Glycodeoxycholic Acid co-treated with Glycocholic Acid co-treated with Cyclosporine] results in decreased expression of REEP5 mRNA (PMID 33819548)
- [Glycochenodeoxycholic Acid co-treated with Deoxycholic Acid co-treated with Chenodeoxycholic Acid co-treated with Glycodeoxycholic Acid co-treated with Glycocholic Acid co-treated with nefazodone] results in decreased expression of REEP5 mRNA (PMID 33819548)
- [Atazanavir Sulfate co-treated with Glycochenodeoxycholic Acid co-treated with Deoxycholic Acid co-treated with Chenodeoxycholic Acid co-treated with Glycodeoxycholic Acid co-treated with Glycocholic Acid] results in increased expression of RIPK1 mRNA (PMID 32152650)
- [Cyclosporine co-treated with Glycochenodeoxycholic Acid co-treated with Deoxycholic Acid co-treated with Chenodeoxycholic Acid co-treated with Glycodeoxycholic Acid co-treated with Glycocholic Acid] results in increased expression of RIPK1 mRNA (PMID 32152650)
- [nefazodone co-treated with Glycochenodeoxycholic Acid co-treated with Deoxycholic Acid co-treated with Chenodeoxycholic Acid co-treated with Glycodeoxycholic Acid co-treated with Glycocholic Acid] results in increased expression of RIPK1 mRNA (PMID 32152650)
- [Cyclosporine co-treated with Glycochenodeoxycholic Acid co-treated with Deoxycholic Acid co-treated with Chenodeoxycholic Acid co-treated with Glycodeoxycholic Acid co-treated with Glycocholic Acid] results in increased expression of RRAS2 mRNA (PMID 32152650)
- [nefazodone co-treated with Glycochenodeoxycholic Acid co-treated with Deoxycholic Acid co-treated with Chenodeoxycholic Acid co-treated with Glycodeoxycholic Acid co-treated with Glycocholic Acid] results in increased expression of RRAS2 mRNA (PMID 32152650)
- [6-hydroxy-5-((p- sulfophenyl)azo)-2-naphthalenesulfonic acid disodium salt co-treated with Glycochenodeoxycholic Acid co-treated with Deoxycholic Acid co-treated with Chenodeoxycholic Acid co-treated with Glycodeoxycholic Acid co-treated with Glycocholic Acid] results in decreased expression of RRM2 mRNA (PMID 34589561)
- [Triclosan co-treated with Glycochenodeoxycholic Acid co-treated with Deoxycholic Acid co-treated with Chenodeoxycholic Acid co-treated with Glycodeoxycholic Acid co-treated with Glycocholic Acid] results in increased expression of RSAD2 mRNA (PMID 34589561)
- [6-hydroxy-5-((p- sulfophenyl)azo)-2-naphthalenesulfonic acid disodium salt co-treated with Glycochenodeoxycholic Acid co-treated with Deoxycholic Acid co-treated with Chenodeoxycholic Acid co-treated with Glycodeoxycholic Acid co-treated with Glycocholic Acid] results in increased expression of RTP3 mRNA (PMID 34589561)
- [Glycochenodeoxycholic Acid co-treated with Deoxycholic Acid co-treated with Chenodeoxycholic Acid co-treated with Glycodeoxycholic Acid co-treated with Glycocholic Acid] results in increased expression of RTP3 mRNA (PMID 34589561)
- [Cyclosporine co-treated with Glycochenodeoxycholic Acid co-treated with Deoxycholic Acid co-treated with Chenodeoxycholic Acid co-treated with Glycodeoxycholic Acid co-treated with Glycocholic Acid] results in decreased expression of SCARB1 mRNA (PMID 32152650)
- [nefazodone co-treated with Glycochenodeoxycholic Acid co-treated with Deoxycholic Acid co-treated with Chenodeoxycholic Acid co-treated with Glycodeoxycholic Acid co-treated with Glycocholic Acid] results in decreased expression of SCARB1 mRNA (PMID 32152650)
- [Glycochenodeoxycholic Acid co-treated with Deoxycholic Acid co-treated with Chenodeoxycholic Acid co-treated with Glycodeoxycholic Acid co-treated with Glycocholic Acid co-treated with Acetaminophen] results in decreased expression of SCD mRNA (PMID 33819548)
- [Glycochenodeoxycholic Acid co-treated with Deoxycholic Acid co-treated with Chenodeoxycholic Acid co-treated with Glycodeoxycholic Acid co-treated with Glycocholic Acid co-treated with Cyclosporine] results in decreased expression of SCD mRNA (PMID 33819548)
- [Glycochenodeoxycholic Acid co-treated with Deoxycholic Acid co-treated with Chenodeoxycholic Acid co-treated with Glycodeoxycholic Acid co-treated with Glycocholic Acid co-treated with nefazodone] results in decreased expression of SCD mRNA (PMID 33819548)
- [Glycochenodeoxycholic Acid co-treated with Deoxycholic Acid co-treated with Chenodeoxycholic Acid co-treated with Glycodeoxycholic Acid co-treated with Glycocholic Acid co-treated with Acetaminophen] results in decreased expression of SCP2 mRNA (PMID 33819548)
- [Glycochenodeoxycholic Acid co-treated with Deoxycholic Acid co-treated with Chenodeoxycholic Acid co-treated with Glycodeoxycholic Acid co-treated with Glycocholic Acid co-treated with Atazanavir Sulfate] results in decreased expression of SCP2 mRNA (PMID 33819548)
- [Glycochenodeoxycholic Acid co-treated with Deoxycholic Acid co-treated with Chenodeoxycholic Acid co-treated with Glycodeoxycholic Acid co-treated with Glycocholic Acid co-treated with Cyclosporine] results in decreased expression of SCP2 mRNA (PMID 33819548)
- [Glycochenodeoxycholic Acid co-treated with Deoxycholic Acid co-treated with Chenodeoxycholic Acid co-treated with Glycodeoxycholic Acid co-treated with Glycocholic Acid co-treated with nefazodone] results in decreased expression of SCP2 mRNA (PMID 33819548)
- [Glycochenodeoxycholic Acid co-treated with Deoxycholic Acid co-treated with Chenodeoxycholic Acid co-treated with Glycodeoxycholic Acid co-treated with Glycocholic Acid co-treated with Acetaminophen] results in increased expression of SDC2 mRNA (PMID 33819548)
- [Glycochenodeoxycholic Acid co-treated with Deoxycholic Acid co-treated with Chenodeoxycholic Acid co-treated with Glycodeoxycholic Acid co-treated with Glycocholic Acid co-treated with Atazanavir Sulfate] results in decreased expression of SDC2 mRNA (PMID 33819548)
- [Glycochenodeoxycholic Acid co-treated with Deoxycholic Acid co-treated with Chenodeoxycholic Acid co-treated with Glycodeoxycholic Acid co-treated with Glycocholic Acid co-treated with Cyclosporine] results in decreased expression of SDC2 mRNA (PMID 33819548)
- [Glycochenodeoxycholic Acid co-treated with Deoxycholic Acid co-treated with Chenodeoxycholic Acid co-treated with Glycodeoxycholic Acid co-treated with Glycocholic Acid co-treated with nefazodone] results in decreased expression of SDC2 mRNA (PMID 33819548)
- [Acetaminophen co-treated with Glycochenodeoxycholic Acid co-treated with Deoxycholic Acid co-treated with Chenodeoxycholic Acid co-treated with Glycodeoxycholic Acid co-treated with Glycocholic Acid] results in decreased expression of SERPINA7 mRNA (PMID 34589561)
- [Tartrazine co-treated with Glycochenodeoxycholic Acid co-treated with Deoxycholic Acid co-treated with Chenodeoxycholic Acid co-treated with Glycodeoxycholic Acid co-treated with Glycocholic Acid] results in decreased expression of SERPINA7 mRNA (PMID 34589561)
- [Atazanavir Sulfate co-treated with Glycochenodeoxycholic Acid co-treated with Deoxycholic Acid co-treated with Chenodeoxycholic Acid co-treated with Glycodeoxycholic Acid co-treated with Glycocholic Acid] results in increased expression of SERPINE1 mRNA (PMID 32152650)
- [Cyclosporine co-treated with Glycochenodeoxycholic Acid co-treated with Deoxycholic Acid co-treated with Chenodeoxycholic Acid co-treated with Glycodeoxycholic Acid co-treated with Glycocholic Acid] results in increased expression of SERPINE1 mRNA (PMID 32152650)
- [Glycochenodeoxycholic Acid co-treated with Deoxycholic Acid co-treated with Chenodeoxycholic Acid co-treated with Glycodeoxycholic Acid co-treated with Glycocholic Acid co-treated with 6-hydroxy-5-((p- sulfophenyl)azo)-2-naphthalenesulfonic acid disodium salt] results in increased expression of SERPINE1 mRNA (PMID 33819548)
- [Glycochenodeoxycholic Acid co-treated with Deoxycholic Acid co-treated with Chenodeoxycholic Acid co-treated with Glycodeoxycholic Acid co-treated with Glycocholic Acid co-treated with Acetaminophen] results in increased expression of SERPINE1 mRNA (PMID 33819548)
- [Glycochenodeoxycholic Acid co-treated with Deoxycholic Acid co-treated with Chenodeoxycholic Acid co-treated with Glycodeoxycholic Acid co-treated with Glycocholic Acid co-treated with Tartrazine] results in increased expression of SERPINE1 mRNA (PMID 33819548)
- [Glycochenodeoxycholic Acid co-treated with Deoxycholic Acid co-treated with Chenodeoxycholic Acid co-treated with Glycodeoxycholic Acid co-treated with Glycocholic Acid co-treated with Triclosan] results in increased expression of SERPINE1 mRNA (PMID 33819548)
- [nefazodone co-treated with Glycochenodeoxycholic Acid co-treated with Deoxycholic Acid co-treated with Chenodeoxycholic Acid co-treated with Glycodeoxycholic Acid co-treated with Glycocholic Acid] results in increased expression of SERPINE1 mRNA (PMID 32152650)
- [Tartrazine co-treated with Glycochenodeoxycholic Acid co-treated with Deoxycholic Acid co-treated with Chenodeoxycholic Acid co-treated with Glycodeoxycholic Acid co-treated with Glycocholic Acid] results in increased expression of SERPINE2 mRNA (PMID 34589561)
- [Atazanavir Sulfate co-treated with Glycochenodeoxycholic Acid co-treated with Deoxycholic Acid co-treated with Chenodeoxycholic Acid co-treated with Glycodeoxycholic Acid co-treated with Glycocholic Acid] results in increased expression of SH3GLB1 mRNA (PMID 32152650)
- [Cyclosporine co-treated with Glycochenodeoxycholic Acid co-treated with Deoxycholic Acid co-treated with Chenodeoxycholic Acid co-treated with Glycodeoxycholic Acid co-treated with Glycocholic Acid] results in increased expression of SH3GLB1 mRNA (PMID 32152650)
- [nefazodone co-treated with Glycochenodeoxycholic Acid co-treated with Deoxycholic Acid co-treated with Chenodeoxycholic Acid co-treated with Glycodeoxycholic Acid co-treated with Glycocholic Acid] results in increased expression of SH3GLB1 mRNA (PMID 32152650)
- [Acetaminophen co-treated with Glycochenodeoxycholic Acid co-treated with Deoxycholic Acid co-treated with Chenodeoxycholic Acid co-treated with Glycodeoxycholic Acid co-treated with Glycocholic Acid] results in increased expression of SHISA2 mRNA (PMID 34589561)
- [Atazanavir Sulfate co-treated with Glycochenodeoxycholic Acid co-treated with Deoxycholic Acid co-treated with Chenodeoxycholic Acid co-treated with Glycodeoxycholic Acid co-treated with Glycocholic Acid] results in decreased expression of SLC10A1 mRNA (PMID 32152650)
- [Cyclosporine co-treated with Glycochenodeoxycholic Acid co-treated with Deoxycholic Acid co-treated with Chenodeoxycholic Acid co-treated with Glycodeoxycholic Acid co-treated with Glycocholic Acid] results in decreased expression of SLC10A1 mRNA (PMID 32152650)
- [Glycochenodeoxycholic Acid co-treated with Chenodeoxycholic Acid co-treated with Deoxycholic Acid co-treated with Glycodeoxycholic Acid co-treated with Glycocholic Acid] results in decreased expression of SLC10A1 mRNA (PMID 32152650)
- [Glycochenodeoxycholic Acid co-treated with Deoxycholic Acid co-treated with Chenodeoxycholic Acid co-treated with Glycodeoxycholic Acid co-treated with Glycocholic Acid co-treated with 6-hydroxy-5-((p- sulfophenyl)azo)-2-naphthalenesulfonic acid disodium salt] results in decreased expression of SLC10A1 mRNA (PMID 33819548)
- [Glycochenodeoxycholic Acid co-treated with Deoxycholic Acid co-treated with Chenodeoxycholic Acid co-treated with Glycodeoxycholic Acid co-treated with Glycocholic Acid co-treated with Acetaminophen] results in decreased expression of SLC10A1 mRNA (PMID 33819548)
- [Glycochenodeoxycholic Acid co-treated with Deoxycholic Acid co-treated with Chenodeoxycholic Acid co-treated with Glycodeoxycholic Acid co-treated with Glycocholic Acid co-treated with Tartrazine] results in decreased expression of SLC10A1 mRNA (PMID 33819548)
- [Glycochenodeoxycholic Acid co-treated with Deoxycholic Acid co-treated with Chenodeoxycholic Acid co-treated with Glycodeoxycholic Acid co-treated with Glycocholic Acid co-treated with Triclosan] results in decreased expression of SLC10A1 mRNA (PMID 33819548)
- [Glycochenodeoxycholic Acid co-treated with Deoxycholic Acid co-treated with Chenodeoxycholic Acid co-treated with Glycodeoxycholic Acid co-treated with Glycocholic Acid] results in decreased expression of SLC10A1 mRNA (PMID 33819548)
- [nefazodone co-treated with Glycochenodeoxycholic Acid co-treated with Deoxycholic Acid co-treated with Chenodeoxycholic Acid co-treated with Glycodeoxycholic Acid co-treated with Glycocholic Acid] results in decreased expression of SLC10A1 mRNA (PMID 32152650)
- SLC10A1 protein results in increased uptake of Glycocholic Acid (PMID 34079822)
- Sodium deficiency inhibits the reaction [SLC10A1 protein results in increased uptake of Glycocholic Acid] (PMID 34079822)
- SLC10A2 protein results in increased uptake of Glycocholic Acid (PMID 34079822)
- Sodium deficiency inhibits the reaction [SLC10A2 protein results in increased uptake of Glycocholic Acid] (PMID 34079822)
- [Glycochenodeoxycholic Acid co-treated with Deoxycholic Acid co-treated with Chenodeoxycholic Acid co-treated with Glycodeoxycholic Acid co-treated with Glycocholic Acid co-treated with Acetaminophen] results in decreased expression of SLC10A7 mRNA (PMID 33819548)
- [Glycochenodeoxycholic Acid co-treated with Deoxycholic Acid co-treated with Chenodeoxycholic Acid co-treated with Glycodeoxycholic Acid co-treated with Glycocholic Acid co-treated with Cyclosporine] results in increased expression of SLC10A7 mRNA (PMID 33819548)
- [Glycochenodeoxycholic Acid co-treated with Deoxycholic Acid co-treated with Chenodeoxycholic Acid co-treated with Glycodeoxycholic Acid co-treated with Glycocholic Acid co-treated with nefazodone] results in increased expression of SLC10A7 mRNA (PMID 33819548)
- [Glycochenodeoxycholic Acid co-treated with Deoxycholic Acid co-treated with Chenodeoxycholic Acid co-treated with Glycodeoxycholic Acid co-treated with Glycocholic Acid co-treated with Acetaminophen] results in increased expression of SLC12A2 mRNA (PMID 33819548)
- [Glycochenodeoxycholic Acid co-treated with Deoxycholic Acid co-treated with Chenodeoxycholic Acid co-treated with Glycodeoxycholic Acid co-treated with Glycocholic Acid co-treated with Cyclosporine] results in decreased expression of SLC12A2 mRNA (PMID 33819548)
- [Glycochenodeoxycholic Acid co-treated with Deoxycholic Acid co-treated with Chenodeoxycholic Acid co-treated with Glycodeoxycholic Acid co-treated with Glycocholic Acid co-treated with Acetaminophen] results in decreased expression of SLC17A1 mRNA (PMID 33819548)
- [Glycochenodeoxycholic Acid co-treated with Deoxycholic Acid co-treated with Chenodeoxycholic Acid co-treated with Glycodeoxycholic Acid co-treated with Glycocholic Acid co-treated with Atazanavir Sulfate] results in decreased expression of SLC17A1 mRNA (PMID 33819548)
- [Glycochenodeoxycholic Acid co-treated with Deoxycholic Acid co-treated with Chenodeoxycholic Acid co-treated with Glycodeoxycholic Acid co-treated with Glycocholic Acid co-treated with Cyclosporine] results in decreased expression of SLC17A1 mRNA (PMID 33819548)
